Receptor: Scarf1
Organism: Mus musculus
Protein name: Scavenger receptor class F member 1

Ligands in cell-cell communication lists:
1. Calr (Calreticulin): listed by Baccin 2020, Cain 2020, CellTalkDB, ConnectomeDB2025, LIANA mouse consensus, NicheNet v1, OmniPath ligrecextra, Skelly 2018; stimulation; ecm ligand; curators' verdict: incorrect; PMID 15371419
2. Apob (Apolipoprotein B-100): listed by NicheNet v1; predicted
3. Hsp90b1 (Endoplasmin): listed by ConnectomeDB2025; PMID 15371419